MNXR96813: Coniferyl aldehyde dehydrogenase

Reaction: NADH (MNXM10) + 2 H(+) (MNXM1) + (E)-ferulate (MNXM573) = (E)-coniferaldehyde (MNXM858) + NAD(+) (MNXM8) + H2O (WATER)
Mass and charge balanced.
EC numbers: 1.2.1.68 (coniferyl-aldehyde dehydrogenase)

The same reaction in each source database:
- BiGG COALDDH (Coniferyl aldehyde dehydrogenase): 2 H+ + Nicotinamide adenine dinucleotide - reduced + Ferulate = H2O H2O + Nicotinamide adenine dinucleotide + Coniferyl aldehyde
- KEGG R05700 (coniferyl aldehyde:NAD oxidoreductase): Coniferyl aldehyde + H2O + NAD+ <=> Ferulate + NADH + H+
- Rhea 23968: (E)-coniferaldehyde + NAD(+) + H2O = (E)-ferulate + NADH + 2 H(+)
- ModelSEED rxn03970 (Coniferyl aldehyde:NAD oxidoreductase; Coniferyl-aldehyde dehydrogenase; R05700; coniferyl aldehyde dehydrogenase; coniferyl aldehyde:NAD(P) oxidoreductase; coniferyl aldehyde:NAD(P)+ oxidoreductase; coniferyl-aldehyde dehydrogenase): H2O + NAD + Ferulaldehyde = NADH + 2 H+ + Ferulate
